Automatic matches of the figure's words to Homo sapiens gene names (unchecked): MAL, MRTFA, TIRAP, GSTZ1, SLC25A1, CUX1, NPPA, MATN1, DUT, EMP1

Caption: KEGG signal pathway analysis after treatment with LYCRPLs: (A,B) changes in rat fecal metabolites induced by high-fat diet in pyrimidine metabolism (A) and the TCA cycle (B); (B,C) changes in high-fat-diet rat fecal metabolites in the TCA cycle before (B) and after (C) treatment with LYCRPLs; (D,E) changes in high-fat-diet rat intestine D-glucose in terms of glycolysis (D) and bile secretion (E) after treatment with LYCRPLs. (A–E) The small circle represents metabolites, the red indicators represent up-regulation, and the blue ones represent down-regulation. The large squares represent other metabolic pathways, the small ones represent enzymes, and the small green ones represent enzymes unique to this species. The solid arrow indicates the reaction direction, and the dashed one indicates the relationship with other metabolic pathways.
Paper: Effect of DHA-Enriched Phospholipids from Fish Roe on Rat Fecal Metabolites: Untargeted Metabolomic Analysis. Xiaodan Lu, et al. Foods. 2023 Apr;12(8). PMC10137559, F6
Pathway figure: Effect of DHA-Enriched Phospholipids from Fish Roe on Rat Fecal Metabolites: Untargeted Metabolomic Analysis
